microRNA: hsa-miR-1225-3p
Species: Mus musculus
Database: miRTarBase
Content: experimentally tested microRNA to target interactions; genes are those of the organism named

Weak evidence from HITS-CLIP聽, PMID 24038734 (1):
- Tnfrsf10b (tumor necrosis factor receptor superfamily, member 10b)
